Reaction catalysed:
- S-adenosyl-L-methionine + a (1->4)-alpha-D-glucooligosaccharide = S-adenosyl-L-homocysteine + an oligosaccharide containing 6-methyl-D-glucose units

This is EC 2.1.1.18, polysaccharide O-methyltransferase.
Class: Transferases (EC 2.-.-.-) > Transferring one-carbon groups (EC 2.1.-.-) > Methyltransferases (EC 2.1.1.-)
